Reaction: Acetoacetyl-CoA + Vinylacetate <-> Acetoacetate + Vinylacetyl-CoA (SABIO-RK)

Clostridium sp.: butyrate---acetoacetate CoA-transferase (EC 2.8.3.9). Source: Butyryl-CoA:Acetoacetate CoA-transferase from a Lysine-fermenting Clostridium (PMID 624727).
  Acetoacetyl-CoA + Vinylacetate => Vinylacetyl-CoA + Acetoacetate; cofactor Mg2+; rate law Ping Pong; pH 8.1, 25 °C; concentration(Mg2+) 0.02 M, concentration(unknown compound) 1.2e-05 to 0.00024 mg/ml, concentration(Acetoacetyl-CoA) 5e-05 M, concentration(Vinylacetate) 0 to 0.01 M, Km(Vinylacetate) 0.017 M